Causal activity model. Organism: Danio rerio.

1. activity of dre-mir-462 [mutant phenotype: PMID 32200130]
   is causally upstream of or within pancreas morphogenesis [mutant phenotype: PMID 32200130]

2. activity of dre-mir-731 [mutant phenotype: PMID 32200130]
   is causally upstream of or within liver development [mutant phenotype: PMID 32200130]

3. activity of dre-mir-731 [mutant phenotype: PMID 32200130]
   is causally upstream of or within exocrine pancreas development [mutant phenotype: PMID 32200130]

4. activity of dre-mir-462 [mutant phenotype: PMID 32200130]
   is causally upstream of or within liver development [mutant phenotype: PMID 32200130]

5. activity of dre-mir-731 [mutant phenotype: PMID 32200130]
   is causally upstream of or within miRNA-mediated post-transcriptional gene silencing [mutant phenotype: PMID 32200130]

Gene products: dre-mir-462, dre-mir-731

Model: digestive organ enabled by mir462/mir731 (D.rerio)